Pathway figure: Pfn gene neighborhood and its interacting pathway
Paper: The Actin-Cytoskeleton Pathway and Its Potential Role in Inflammatory Bowel Disease-Associated Human Colorectal Cancer. Ziad Kanaan, et al. Genet Test Mol Biomarkers. 2010 Jun;14(3):347-353. PMC2938833, FIG. 3
Automatic matches of the figure's words to Homo sapiens gene names (unchecked): PFN4, PFN3, WASF1, VASP

Caption: Pfn gene neighborhood and its interacting pathway. A neighborhood is a network consisting of the relationships between a molecule and its nearest neighbors based on the connections available in the Ingenuity knowledge base. It displays the molecule of interest at the center, with its interacting partners and the biological relationships between them. Essentially, the molecules that are displayed in the neighborhood regulate, are regulated by, or physically interact with the molecule of interest.
